GULP1
Organism: Homo sapiens
Identifier: Q9UBP9
Protein name: PTB domain-containing engulfment adapter protein 1

Regulation collected from pathway and interaction resources:
- AR (Androgen receptor) regulates transcription of GULP1 [HTRIdb; PMID 20610535]
- GATA2 (Endothelial transcription factor GATA-2) represses transcription of GULP1 [JASPAR, ORegAnno, PAZAR, DoRothEA confidence A; PMID 22951020]
- Binding partners, no direction known: ACAP1 [InnateDB, Wang; PMID 17398097]; ITGB3 [DOMINO, SPIKE; PMID 12606711]; ITGB7 [DOMINO, InnateDB, SPIKE; PMID 12606711]; LRP1 [ELM, HPRD, KEGG, Wang; PMID 11729193, 15115822]; STAB1 [ELM, InnateDB, KEGG, LMPID; PMID 20599701]

Intercellular roles and location: intracellular, transmembrane, transmembrane predicted